Regulon: CC1627 regulon
Species: Caulobacter sp. K31
Database: RegPrecise 3
Biological process: Sugar utilization
Regulator family: LacI
Regulator locus tag: Caul_4613
Regulog: CC1627 - Caulobacterales
Regulator type: Transcription factor
Regulation mode: repressor
Size: 11 genes in 5 operons
Method: comparative genomics reconstruction; positions are relative to the first gene's start codon

Regulated operons:
- PF06439. Site: CCATGAAATGGGTTACATTG at -78 (score 4.7). Genes: PF06439 (Caul_4607): Domain of Unknown Function (DUF1080).
- Caul_0426-Caul_0427. Site: ATATGTAATCGAATACACAA at -51 (score 4.8). Genes: Caul_0426: Oxidoreductase (EC 1.1.1.-); Caul_0427: Sugar phosphate isomerases/epimerases.
- Caul_4613. Site: TGATGTAATCGAAATCATCG at -119 (score 4.3). Genes: Caul_4613: Transcriptional regulator, LacI family.
- Caul_4606-Caul_4605. Site: CAATGTAACCCATTTCATGG at -118 (score 4.7). Genes: Caul_4606: Glucose-methanol-choline (GMC) oxidoreductase:NAD binding site; Caul_4605: hypothetical protein.
- Caul_4612-Caul_4611-Caul_4610-Caul_4609-cyc. Site: CGATGATTTCGATTACATCA at -83 (score 4.3). Genes: Caul_4612: nucleoside:H symporter; Caul_4611: Sugar phosphate isomerases/epimerases; Caul_4610: Oxidoreductase (EC 1.1.1.-); Caul_4609: Sugar phosphate isomerases/epimerases; cyc (Caul_4608): Cytochrome c2.
